One subsystem of OptFlux repository model iAbaylyiV4, a genome-scale metabolic model of Acinetobacter baylyi ADP1: 2 reactions and 1 gene.
The model file names no subsystems; reactions are grouped by the subsystem or pathway that their identifiers have in BiGG, VMH, KEGG or MetaCyc, so a group may be only a fragment of its pathway.

- o2 + pyridoxine-5'-phosphate ⇌ pyridoxal 5'-phosphate + h2o2 in the cytosol. pyridoxine 5'-phosphate oxidase, encoded by pdxH.
- pyridoxamine 5'-phosphate + o2 + h2o → nh4+ + pyridoxal 5'-phosphate + h2o2 in the cytosol. pyridoxamine-phosphate oxidase, encoded by pdxH.

Subsystem: pyridoxal 5'-phosphate salvage I